Itpkc (MGI:MGI:2442554)
Organism: Mus musculus
Type: Gene Ontology causal activity model

Annotated activities:
- Itpkc has inositol-1,4,5-trisphosphate 3-kinase activity [direct assay: PMID 14517551]